Curated chemical-gene interactions, Comparative Toxicogenomics Database
Organism: Mus musculus

The compound results in decreased expression of protein:
- Trp53 (PMID 35866996)

Interactions in context:
- 5'-fluoro-5'-deoxyadenosine inhibits the reaction [the compound results in decreased expression of TRP53 protein] (PMID 35866996)
- the compound inhibits the reaction [5'-fluoro-5'-deoxyadenosine results in increased expression of TRP53 protein] (PMID 35866996)

Effects on cell and tissue processes:
- the compound inhibits the reaction [5'-fluoro-5'-deoxyadenosine results in increased negative regulation of cell population proliferation], in Colon, Cell Line, Tumor (PMID 35866996)

Compound: pifithrin-beta (MeSH C558699)
